Pathway: chorismate biosynthesis
Organism: Campylobacter jejuni subsp. jejuni serotype O:6 (strain 81116 / NCTC 11828)

Class: Metabolic intermediate biosynthesis

Sub-pathway: chorismate from D-erythrose 4-phosphate and phosphoenolpyruvate
Step 2 of 7: 3-dehydroquinate synthase, gene aroB (C8J_0945), UniProt A8FM57, EC 4.2.3.4
  7-phospho-2-dehydro-3-deoxy-D-arabino-heptonate = 3-dehydroquinate + phosphate [RHEA:21968]
  Cofactors: Co(2+), Zn(2+), NAD(+)
  Location: Cytoplasm
  Evidence for the pathway: by sequence model
Step 3 of 7: 3-dehydroquinate dehydratase, gene aroQ (C8J_0059), UniProt A8FJM2, EC 4.2.1.10
  3-dehydroquinate = 3-dehydroshikimate + H2O [RHEA:21096]
  Evidence for the pathway: by sequence model
Step 6 of 7: 3-phosphoshikimate 1-carboxyvinyltransferase, gene aroA (C8J_0832), UniProt A8FLU4, EC 2.5.1.19
  3-phosphoshikimate + phosphoenolpyruvate => 5-O-(1-carboxyvinyl)-3-phosphoshikimate + phosphate [RHEA:21256]
  Location: Cytoplasm
  Evidence for the pathway: by sequence model
Step 7 of 7: Chorismate synthase, gene aroC (C8J_1536), UniProt A8FNU6, EC 4.2.3.5
  5-O-(1-carboxyvinyl)-3-phosphoshikimate = chorismate + phosphate [RHEA:21020]
  Cofactors: FMNH2
  Function: Catalyzes the anti-1,4-elimination of the C-3 phosphate and the C-6 proR hydrogen from 5-enolpyruvylshikimate-3-phosphate (EPSP) to yield chorismate, which is the branch point compound that serves as the starting substrate for the three terminal pathways of aromatic amino acid biosynthesis. This reaction introduces a second double bond into the aromatic ring system.
  Evidence for the pathway: by sequence model
